HSP78 (SGD:S000002666)
Organism: Saccharomyces cerevisiae S288C
Type: Gene Ontology causal activity model

Annotated activities:
- HSP78 has ATP hydrolysis activity [direct assay: PMID 11734006]
- HSP78 has misfolded protein binding [direct assay: PMID 7628444]
- HSP78 acts in protein refolding [direct assay: PMID 11734006]
- HSP78 acts in protein unfolding [mutant phenotype: PMID 16460754]
- HSP78 acts in cellular response to heat [genetic interaction: PMID 8830768]
- HSP78 acts in protein stabilization [mutant phenotype: PMID 16460754]
Other statements:
- HSP78 (located in mitochondrial matrix) [direct assay: PMID 8413229]
- HSP78 (located in mitochondrion) [high throughput direct assay: PMID 16823961]